3-(3,4-difluorophenyl)-4-(4-(methylsulfonyl)phenyl)-2(5H)-furanone
Mus musculus, Comparative Toxicogenomics Database, MeSH C102563

Effects on cell and tissue processes:
- [3-(3,4-difluorophenyl)-4-(4-(methylsulfonyl)phenyl)-2(5H)-furanone co-treated with REN2] results in increased regulation of blood pressure, in Cardiovascular System (PMID 12586211)
